Adenosylcobalamin biosynthesis in Cyanothece sp. (strain PCC 7425 / ATCC 29141)

Class: Cofactor biosynthesis

Sub-pathway: cob(II)yrinate a,c-diamide from sirohydrochlorin (anaerobic route)
Step 6 of 10: Cobalt-precorrin-5B C(1)-methyltransferase, gene cbiD (Cyan7425_0295), UniProt B8HS30, EC 2.1.1.195
  Co-precorrin-5B + S-adenosyl-L-methionine = Co-precorrin-6A + S-adenosyl-L-homocysteine [RHEA:26285]
  Evidence for the pathway: by sequence model
